An enzyme

This enzyme is Transferred to 1.20.99.1.
EC 1.97.1.6
Class: Oxidoreductases > Other oxidoreductases > Sole sub-subclass for oxidoreductases that do not belong in the other subclasses

Comment:
- Transferred entry: arsenate reductase (donor). Now EC 1.20.99.1, arsenate reductase (donor)

History:
- EC 1.97.1.6 created 2000 deleted 2001
